lactose degradation II in an organism that the file does not name
Subsystem of OptFlux repository model iCyn731, a genome-scale metabolic model of an organism that the file does not name. It holds 1 reaction and 1 gene.
The model file names no subsystems; reactions are grouped by the subsystem or pathway that their identifiers have in BiGG, VMH, KEGG or MetaCyc, so a group may be only a fragment of its pathway.

1. 3-Ketolactose galactohydrolase, EC 3.2.1.23
   H2O + 3-Ketolactose → beta-D-Glucose + 3-Keto-beta-D-galactose  (cytosol)
   Genes: Cyan7425_2021